Gluconeogenesis in Mycoplasmoides pirum (Mycoplasma pirum)

Class: Carbohydrate biosynthesis

Member: Triosephosphate isomerase, gene tpiA, UniProt P47721, EC 5.3.1.1
  D-glyceraldehyde 3-phosphate = dihydroxyacetone phosphate [RHEA:18585]
  Location: Cytoplasm
  Evidence for the pathway: by sequence model
